tremortin
Mus musculus, Comparative Toxicogenomics Database, MeSH C003626

Effects on cell and tissue processes:
- [furan affects xenobiotic metabolic process] which results in decreased abundance of tremortin, in Liver (PMID 32251705)
